Regulon: SAH_riboswitch regulon
Species: Thiobacillus denitrificans
Database: RegPrecise 3
Biological process: Methionine metabolism
Effector: S-adenosylhomocysteine
Regulator family: RF01057
Regulog: SAH_riboswitch - Various betaproteobacteria
Regulator type: RNA regulatory element
Size: 3 genes in 1 operons
Method: comparative genomics reconstruction; positions are relative to the first gene's start codon

Regulated operons:
Operon ahcY-PF04020-metF
  Element: CGGTTCCGAGGAGCG... at 9 (score 58.5)
  ahcY (Tbd_2519): Adenosylhomocysteinase (EC 3.3.1.1)
  PF04020 (Tbd_2518): Predicted membrane protein
  metF (Tbd_2517): 5,10-methylenetetrahydrofolate reductase (EC 1.5.1.20)
